RAP1A: pathway-derived functional interactions
Reactome functional interaction network. Organism: Homo sapiens.

RAP1A acts on [activation, same complex, shared input] BRAF, MAPK1, MAPK3.
RAP1A acts on [activation] ARAP1, CDC42, CDH1, CTNNA1, CTNNB1, CTNND1, FARP2, MAP3K2, PIK3CA, PIK3R1, RHOA, VAV2.
RAP1A is acted on by [activation, catalysis, same complex, shared input] CRK.
RAP1A is acted on by [activation, catalysis, shared input] SIPA1.
RAP1A is acted on by [activation, catalysis] CRKL, FRS2, RAPGEF1, RAPGEF3, RAPGEF4, RASGRP2.
RAP1A is acted on by [activation] BDNF, CBL, DAB1, DOK4, EPO, EPOR, FRS3, GAB2, GDNF, GFRA1, ITGAM, ITGB2, JAK2, NTRK2, PTPN11, RET.
RAP1A is acted on by [catalysis, same complex, shared input] GRB2, SRC.
RAP1A is acted on by [catalysis, same complex] KIDINS220, NGF, NTRK1.
RAP1A is acted on by [catalysis] GAB1, GARNL3, HGF, MET, PTPN1, RAP1GAP, RASGRP1, RASGRP4.
RAP1A is acted on by [expression control] STAT1.
RAP1A is functionally linked, without direction, to [catalysis, inhibition] RAP1GAP2.
RAP1A is functionally linked, without direction, to [same complex, shared input] AFDN, APBB1IP, ARAP3, BCAR1, CSK, FGA, FGB, FGG, FN1, ITGA2B, ITGB3, MAP2K1, MAP2K2, PTK2, RAF1, RASSF5, SHC1, SOS1, SYK, TLN1, VWF.
RAP1A is functionally linked, without direction, to [same complex] VCL.
RAP1A is inhibited by (-) [inhibition, same complex, shared input] YWHAB.
RAP1A is inhibited by (-) [inhibition] YWHAZ.